# HJURP (Holliday junction recognition protein)

Organism: Homo sapiens
Source: CollecTRI2
Regulator class: candidate transcription cofactor
Content: signed links from curated resources and from text mining of abstracts (ExTRI2); counts in brackets are statements of an increase or a decrease

Activated targets (4):
- CTNNB1 (catenin beta 1): ExTRI2; PMID 31115012
- MYC (MYC proto-oncogene, bHLH transcription factor): ExTRI2; PMID 31115012
- SPHK1 (sphingosine kinase 1): ExTRI2 (2 up, 0 down); PMID 31223275
- WEE1 (WEE1 G2 checkpoint kinase): ExTRI2; PMID 35173547

Repressed targets (5):
- CENPA (centromere protein A): ExTRI2; PMID 35940943, 37141119
- CDK2 (cyclin dependent kinase 2): ExTRI2; PMID 35940943
- CDK4 (cyclin dependent kinase 4): ExTRI2; PMID 35940943
- CCND1 (cyclin D1): ExTRI2 (1 up, 1 down); PMID 31115012, 35940943
- CDKN1A (cyclin dependent kinase inhibitor 1A): ExTRI2; PMID 34099634

Targets with no sign in the literature, given a positive sign by the database's default rules (3):
- YAP1 (Yes1 associated transcriptional regulator): ExTRI2; PMID 35459269
- NDRG1 (N-myc downstream regulated 1): ExTRI2; PMID 35459269
- MDM2 (MDM2 proto-oncogene): ExTRI2; PMID 32439850
